A possible biosynthetic pathway to HSAF
Bioactive natural products from Lysobacter. Yunxuan Xie, et al. Nat Prod Rep. ;29(11):1277-1287. PMC3468324, F10

A possible biosynthetic pathway to HSAF. Note that the sequence of the OX enzymes-catalyzed cyclizations could be different from the proposed here and similar pathways involving epoxide openings (carbocation chemistry) could also be possible.
